Regulator: perfluorooctane-1-sulfonic acid
Type: chemical
Organism: Homo sapiens
Identifier: CHEBI:39421

Targets:
- perfluorooctane-1-sulfonic acid (chemical) up-regulates the activity of ESR1 by chemical activation. PMID 23764977
- perfluorooctane-1-sulfonic acid (chemical) up-regulates the activity of ESR2 by chemical activation. PMID 23764977
- perfluorooctane-1-sulfonic acid (chemical) up-regulates the activity of PPARA by chemical activation. PMID 16731579, PMID 34861291
- perfluorooctane-1-sulfonic acid (chemical) up-regulates the activity of PPARD by chemical activation. PMID 31332417
- perfluorooctane-1-sulfonic acid (chemical) up-regulates the activity of PPARG by chemical activation. PMID 16731579
- perfluorooctane-1-sulfonic acid (chemical) down-regulates the activity of AR by chemical inhibition. PMID 23764977